An enzyme

## Reaction
* S-adenosyl-L-methionine + macrocin = S-adenosyl-L-homocysteine + tylosin

## Reactions in KEGG
* S-Adenosyl-L-methionine + Macrocin <=> S-Adenosyl-L-homocysteine + Tylosin (R02858)

## Substrates
* S-adenosyl-L-methionine; macrocin

## Products
* S-adenosyl-L-homocysteine; tylosin

## Pathways
* Biosynthesis of 12-, 14- and 16-membered macrolides (map00522)
* Metabolic pathways (map01100)
* Biosynthesis of secondary metabolites (map01110)

Name of this enzyme: macrocin O-methyltransferase
EC 2.1.1.101
Class: Transferases > Transferring one-carbon groups > Methyltransferases
Systematic name: S-adenosyl-L-methionine:macrocin 3'''-O-methyltransferase
Also called: macrocin methyltransferase; S-adenosyl-L-methionine-macrocin O-methyltransferase; MOMT (ambiguous); tylF (gene name)

## Comment
* Requires Mg2+, Mn2+ or Co2+. The 3-hydroxy group of the 2-O-methyl-6-deoxy-D-allose moiety in the macrolide antibiotic macrosin acts as methyl acceptor, generating tylosin, another macrolide antibiotic. Isolated from the bacterium Streptomyces fradiae. Not identical with EC 2.1.1.102, demethylmacrocin O-methyltransferase.

## Orthologs
* macrocin O-methyltransferase (tylF, K15996)

## History
* EC 2.1.1.101 created 1992

## References
* Bauer NJ et al. Purification, characterization, and kinetic mechanism of S-adenosyl-L-methionine:macrocin O-methyltransferase from Streptomyces fradiae. J Biol Chem 263:15619-25 (1988) PMID:3170601
* Kreuzman AJ et al. Two distinctive O-methyltransferases catalyzing penultimate and terminal reactions of macrolide antibiotic (tylosin) biosynthesis. Substrate specificity, enzyme inhibition, and kinetic mechanism. J Biol Chem 263:15626-33 (1988) PMID:3170602
